Relations of Homo sapiens lithocholate in Recon X, through Pathway Commons
Pathway Commons derived these pairs by rule from the database's reactions. Any PMIDs belong to those reactions, and may not test the pair.

lithocholate is produced from adenosine 5'-monophosphate [PMID 11980911]; coenzyme A(4-) [PMID 11980911]; glycolithocholate [PMID 11980911]; taurolithocholate [PMID 11980911].
lithocholate is used to produce adenosine 5'-monophosphate [PMID 11980911]; coenzyme A(4-) [PMID 11980911]; deoxycholate [PMID 11980911]; glycolithocholate [PMID 11980911]; taurolithocholate [PMID 11980911].
lithocholate reacts with glycine [PMID 11980911]; taurine [PMID 11980911].